Organism: Saccharomyces cerevisiae S288C
EC: 1.11.1.9, 2.5.1.18
Location: Cytoplasm
General function: Involved in electron carrier activity
Specific function: Multifunctional enzyme with glutathione-dependent oxidoreductase, glutathione peroxidase and glutathione S- transferase (GST) activity. The disulfide bond functions as an electron carrier in the glutathione-dependent synthesis of deoxyribonucleotides by the enzyme ribonucleotide reductase. In addition, it is also involved in reducing cytosolic protein- and non-protein-disulfides in a coupled system with glutathione reductase. Required for resistance to reactive oxygen species (ROS) by directly reducing hydroperoxides and for the detoxification of ROS-mediated damage

## Metabolites
Oxidized glutathione; Glutathione; NADPH; NADP; glutathione disulfide; hydron; Hydrogen peroxide; water

## Gene Ontology
Function: oxidoreductase activity, acting on a sulfur group of donors; disulfide oxidoreductase activity; protein disulfide oxidoreductase activity; catalytic activity; oxidoreductase activity; electron carrier activity
Process: cell redox homeostasis; cellular process; cellular homeostasis

## References
PMID 1574125, PMID 9571241, PMID 10786615, PMID 11875065, PMID 12684511, PMID 14562106

Protein: Glutaredoxin-1 (GRX1, YCL035C, UniProt P25373); also called Glutathione-dependent oxidoreductase 1